Acetylcholine
Bos taurus, Comparative Toxicogenomics Database, MeSH D000109

Acetylcholine results in increased activity of protein:
- MAPK1, MAPK3, MAPKAPK2 (PMID 9288946)
- TH (PMID 15486222)

Acetylcholine results in increased expression of mRNA:
- PENK, PNMT, TH (PMID 1970506)

Interactions in context:
- BCHE protein results in increased hydrolysis of Acetylcholine (PMID 4631366)
- MAPK14 protein affects the reaction [Acetylcholine results in increased activity of MAPKAPK2 protein] (PMID 9288946)
- SB 203580 inhibits the reaction [Acetylcholine results in increased activity of MAPKAPK2 protein] (PMID 9288946)
- NOS3 protein affects the susceptibility to [Alloxan co-treated with Phenylephrine co-treated with Acetylcholine] (PMID 10704171)
- 2-(2-amino-3-methoxyphenyl)-4H-1-benzopyran-4-one inhibits the reaction [Acetylcholine results in increased phosphorylation of and results in increased activity of TH protein] (PMID 9288946)
- 4-nonylphenol promotes the reaction [Acetylcholine results in increased activity of TH protein] (PMID 15486222)
- Acetylcholine results in increased phosphorylation of and results in increased activity of TH protein (PMID 9288946)
- SB 203580 inhibits the reaction [Acetylcholine results in increased phosphorylation of and results in increased activity of TH protein] (PMID 9288946)

Effects on cell and tissue processes:
- Acetylcholine affects cellular calcium ion homeostasis, in Aorta, Endothelial Cells (PMID 30662585)
- Acetylcholine affects nitric oxide metabolic process, in Aorta, Endothelial Cells (PMID 30662585)
- [Acetylcholine affects nitric oxide metabolic process] which results in increased abundance of Nitric Oxide, in Aorta, Endothelial Cells (PMID 30662585)
- Acetylcholine results in increased positive regulation of catecholamine secretion, in Adrenal Medulla, Chromaffin Cells, Cells, Cultured (PMID 12183654)
- Diltiazem inhibits the reaction [Acetylcholine results in increased positive regulation of catecholamine secretion], in Adrenal Medulla, Chromaffin Cells, Cells, Cultured (PMID 12183654)
- Nicardipine inhibits the reaction [Acetylcholine results in increased positive regulation of catecholamine secretion], in Adrenal Medulla, Chromaffin Cells, Cells, Cultured (PMID 12183654)
- Nifedipine inhibits the reaction [Acetylcholine results in increased positive regulation of catecholamine secretion], in Adrenal Medulla, Chromaffin Cells, Cells, Cultured (PMID 12183654)
- omega-Agatoxin IVA inhibits the reaction [Acetylcholine results in increased positive regulation of catecholamine secretion], in Adrenal Medulla, Chromaffin Cells, Cells, Cultured (PMID 12183654)
- Acetylcholine results in increased positive regulation of cytosolic calcium ion concentration, in Adrenal Medulla, Chromaffin Cells, Cells, Cultured (PMID 12183654)
- Diltiazem inhibits the reaction [Acetylcholine results in increased positive regulation of cytosolic calcium ion concentration], in Adrenal Medulla, Chromaffin Cells, Cells, Cultured (PMID 12183654)
- Nicardipine inhibits the reaction [Acetylcholine results in increased positive regulation of cytosolic calcium ion concentration], in Adrenal Medulla, Chromaffin Cells, Cells, Cultured (PMID 12183654)
- Nifedipine inhibits the reaction [Acetylcholine results in increased positive regulation of cytosolic calcium ion concentration], in Adrenal Medulla, Chromaffin Cells, Cells, Cultured (PMID 12183654)
- omega-Agatoxin IVA inhibits the reaction [Acetylcholine results in increased positive regulation of cytosolic calcium ion concentration], in Adrenal Medulla, Chromaffin Cells, Cells, Cultured (PMID 12183654)
